Type: metabolite

Targets:
chemerin receptor 1 [CMKLR1] (agonist, full agonist; pKd 8.0; human; PMID 15753205, 20887750, 17339491)
chemerin receptor 1 [CMKLR1] (agonist, full agonist, selective; human)

Ligand: resolvin E1